Organism: Pseudomonas fluorescens (strain Pf0-1)

Sub-pathway: pyridoxine 5'-phosphate from D-erythrose 4-phosphate
Step 2 of 5: Erythronate-4-phosphate dehydrogenase, gene pdxB (Pfl01_3886), UniProt Q3K9D1, EC 1.1.1.290
  4-phospho-D-erythronate + NAD(+) = (R)-3-hydroxy-2-oxo-4-phosphooxybutanoate + NADH + H(+) [RHEA:18829]
  Location: Cytoplasm
  Function: Catalyzes the oxidation of erythronate-4-phosphate to 3-hydroxy-2-oxo-4-phosphonooxybutanoate.
  Evidence for the pathway: by sequence model
Step 5 of 5: Pyridoxine 5'-phosphate synthase, gene pdxJ (Pfl01_0997), UniProt Q3KHL6, EC 2.6.99.2
  3-amino-2-oxopropyl phosphate + 1-deoxy-D-xylulose 5-phosphate = pyridoxine 5'-phosphate + phosphate + 2 H2O + H(+) [RHEA:15265]
  Location: Cytoplasm
  Function: Catalyzes the complicated ring closure reaction between the two acyclic compounds 1-deoxy-D-xylulose-5-phosphate (DXP) and 3-amino-2-oxopropyl phosphate (1-amino-acetone-3-phosphate or AAP) to form pyridoxine 5'-phosphate (PNP) and inorganic phosphate.
  Evidence for the pathway: by sequence model

Pathway: pyridoxine 5'-phosphate biosynthesis (cofactor biosynthesis) in Pseudomonas fluorescens (strain Pf0-1).
